lipca, lipase, hepatic a (Danio rerio)

Lipid-related gene in the LIPID MAPS Proteome Database (LMP011698). Gene ID 393997. UniProt Q7T359.

Synonyms: lipc; zgc:64081
Similarity: Belongs to the AB hydrolase superfamily. Lipase family.
GO function: triglyceride lipase activity (IEA)
GO process: lipid metabolic process (IEA)
GO component: extracellular region (IEA)
Domains: Alpha/Beta hydrolase fold; Hepatic lipase; Lipase, N-terminal; Lipase/lipooxygenase, PLAT/LH2; Lipoprotein_lipase_LIPH; PLAT/LH2 domain; Triacylglycerol lipase family